A compound

Properties
* Formula: C20H40N2. C2H4O2
* Exact mass: 368.3403
* Mol weight: 368.60

Name of this compound: Glyodin
KEGG compound C18940
Also called: Glyodin acetate

Cross-references
* CAS: 556-22-9
* PubChem: 124489612
* ChEBI: 82081
